mir430c-1 (ZFIN:ZDB-MIRNAG-050608-8)
Organism: Danio rerio
Type: Gene Ontology causal activity model

Annotated activities:
- mir430c-1 has mRNA 3'-UTR binding [mutant phenotype: PMID 16484454]
- mir430c-1 acts causally upstream of or within miRNA-mediated post-transcriptional gene silencing [mutant phenotype: PMID 17761850]
- mir430c-1 acts causally upstream of or within miRNA-mediated gene silencing by mRNA destabilization [genetic interaction: PMID 16484454]
- mir430c-1 acts causally upstream of or within brain development [genetic interaction: PMID 15774722]
- mir430c-1 acts causally upstream of or within regulation of mRNA stability [mutant phenotype: PMID 16484454]
- mir430c-1 acts causally upstream of or within ventricular system development [genetic interaction: PMID 20448148]
Other statements:
- mir430c-1 has no recorded location [no data found: GO_REF:0000015]